microRNA: mmu-miR-667-3p
Species: Mus musculus
Database: miRTarBase
Content: experimentally tested microRNA to target interactions; genes are those of the organism named

Weak evidence from HITS-CLIP, PMID 19536157 (2):
N4bp1, Mcph1

Weak evidence from HITS-CLIP, PMID 21258322 (7):
- Atp6v1e2 (ATPase, H+ transporting, lysosomal V1 subunit E2)
- Ca5b (carbonic anhydrase 5B)
- Egln2 (egl-9 family hypoxia-inducible factor 2)
- Itsn1 (intersectin 1 (SH3 domain protein 1A))
- Lrrc47 (leucine rich repeat containing 47)
- Tceanc (transcription elongation factor A (SII) N-terminal and central domain containing)
- Ube2j2 (ubiquitin-conjugating enzyme E2J 2)

Weak evidence from HITS-CLIP, PMID 23142080 (10):
Acmsd Fyco1 Smg7 Elovl5 Disp2 Acvr1c Tceal3 Vps9d1 Tceal6 Trim9

Weak evidence from HITS-CLIP, PMID 23597149 (2):
Arpc4, Atp5mc3
